A drug

## Properties
Formula: C20H24N2OS. HCl
Exact mass: 376.1376
Mol weight: 376.94

## Efficacy
Antischistosomal

## Targets
DNA topoisomerase II
AP endonuclease 1

This drug is Lucanthone hydrochloride (USAN).
KEGG drug D04791

## Cross-references
CAS: 548-57-2
PubChem: 47206601
LigandBox: D04791
NIKKAJI: J2.199.267D
